EC 4.2.3.58: longifolene synthase (BRENDA)
Reaction: (2E,6E)-farnesyl diphosphate = longifolene + diphosphate
Class: Lyases > Carbon-oxygen lyases > Acting on phosphates
KEGG pathways: Sesquiterpenoid and triterpenoid biosynthesis
MetaCyc pathways: oleoresin sesquiterpene volatiles biosynthesis

Protein in Picea abies: TPS-Lon (Q675L0) (Norway spruce) [Martin 2004]
Natural substrates and products in Picea abies: (2E,6E)-farnesyl diphosphate -> longifolene + diphosphate (product: main product) [Martin 2004]; longifolene synthase gives besides the main product longifolene (60.6% yield) alpha-longipinene (14.6%), longicyclene (5.9%), (E)-beta-farnesene (3.4%), longiborneol (2.1%), cyclosativene (1.3%), beta-longipinene (1.4%) and other sesquiterpenes (less than 1.4% each) [Martin 2004]

Natural substrates and products in Picea abies Karst: (2E,6E)-farnesyl diphosphate -> longifolene + diphosphate (product: main product) [Martin 2004]; longifolene synthase gives besides the main product longifolene (60.6% yield) alpha-longipinene (14.6%), longicyclene (5.9%), (E)-beta-farnesene (3.4%), longiborneol (2.1%), cyclosativene (1.3%), beta-longipinene (1.4%) and other sesquiterpenes (less than 1.4% each) [Martin 2004]

References:
[Martin 2004] Martin, D.M.; Faeldt, J.; Bohlmann, J. Functional characterization of nine Norway spruce TPS genes and evolution of gymnosperm terpene synthases of the TPS-d subfamily (2004), Plant Physiol., 135, 1908-1927.